Major pathways for sialic acid utilization in bacterial pathogens
Sialic acid and biology of life: An introduction. Shyamasree Ghosh. Sialic Acids and Sialoglycoconjugates in the Biology of Life, Health and Disease. 2020 :1-61. PMC7153325, F7

Overview of the major pathways for sialic acid utilization in bacterial pathogens. Sialic acid/Neu5Ac. Black arrow: The site of interaction of factor H (fH) on the gonococcal cell surface. Monomeric O-acetylated Neu5Ac produced by E. coli NeuD is believed to enter the normal PSA biosynthetic pathway via NeuA/NeuS ; light-green discontinuous arrow: LPS is exposed on the outer membrane. Asterisk: O-acetylation of the disialylated LPS of C. jejuni; catalyzed by the product of the gene orf11, or sialic acid O-acetyltransferase (SOAT) . IM, inner membrane; OM, outer membrane; Neu5Ac, N-acetylneuraminic or sialic acid; ManNAc, N-acetylmannosamine; GlcNAc, N-acetylglucosamine; GlcN, glucosamine; Fru, fructose; PSA, polysialic acid; PEP, phosphoenolpyruvate; Lst, Neisseria LPS sialyltransferase; NanC, E. coli Neu5Ac-specific porin; Kps, E. coli PSA capsule export system; SatABCD, H. ducreyi Neu5Ac ABC (ATP-binding cassette) transporter; SiaPQM, H. influenzae/P. multocida Neu5Ac TRAP (tripartite ATP-independent periplasmic) transporter; NanT, E. coli Neu5Ac MFS (major facilitator superfamily) transporter; SiaB and NeuA, respectively H. influenzaem and E. coli CMP-Neu5Ac synthetases; Lic3A, Lic3B: H. influenza sialyltransferases; SOAT, C. jejuni Neu5Ac O-acetyltransferase; NeuC, E. coli UDP-GlcNAc 2-epimerase; NeuB, E. coli Neu5Ac synthase; NeuS, E. coli polysialyltransferase; NeuO, E. coli PSA O-acetyltransferase; NeuD, E. coli Neu5Ac O-acetyltransferase; NanA, Neu5Ac aldolase; NanK, ManNAc kinase; NanE, ManNAc-6P epimerase; NagB, GlcNAc-6P deacetylase; and NagA, GlcN-6P deaminase (the catabolic pathway is present in several bacteria: 8).
